5-hydroxyindole
Rattus norvegicus, Comparative Toxicogenomics Database, MeSH C026785

Interactions in context:
- [3-(4-hydroxy-2-methoxybenzylidene)anabaseine co-treated with 5-hydroxyindole] results in increased activity of CHRNA7 protein (PMID 18321476)
- 5-hydroxyindole binds to and results in increased activity of CHRNA7 protein (PMID 18321476)
- methyllycaconitine inhibits the reaction [[3-(4-hydroxy-2-methoxybenzylidene)anabaseine co-treated with 5-hydroxyindole] results in increased activity of CHRNA7 protein] (PMID 18321476)
- Tetrodotoxin inhibits the reaction [[3-(4-hydroxy-2-methoxybenzylidene)anabaseine co-treated with 5-hydroxyindole] results in increased activity of CHRNA7 protein] (PMID 18321476)
- SULT1A1 protein results in increased sulfation of 5-hydroxyindole (PMID 11181495)
